aureothin biosynthesis (MetaCyc pathway; reactions matched in BKMS-react)

1. luteothin + 2 O2 + 4 reduced ferredoxin [iron-sulfur] cluster + 4 H+ = aureothin + 3 H2O + 4 oxidized ferredoxin [iron-sulfur] cluster
   enzyme: luteothin monooxygenase (EC 1.14.15.37)
   note: natural substrates, generic, protein
   ids: MetaCyc RXN-20210; BRENDA BR52678
2. S-adenosyl-L-methionine + demethylluteothin = S-adenosyl-L-homocysteine + luteothin
   enzyme: demethylluteothin O-methyltransferase (EC 2.1.1.353)
   note: natural substrates
   ids: MetaCyc RXN-20209; BRENDA BR52682
3. 4-aminobenzoate + reduced acceptor + 2 O2 = 4-nitrobenzoate + acceptor + 2 H2O
   enzyme: 4-aminobenzoate N-oxygenase (EC 1.14.99.68)
   note: natural substrates, generic
   ids: MetaCyc RXN-20202; BRENDA BR53177
4. holo-[aureothin polyketide synthase] + 4-nitrobenzoyl-CoA + malonyl-CoA + (S)-methylmalonyl-CoA + NADPH + H+ = (8E,10E)-2,4,8,10-tetramethyl-11-(4-nitrophenyl)-3,5-dioxoundeca-8,10-dienoyl-[aureothin polyketide synthase] + CO2 + coenzyme A + NADP+ + H2O
   enzyme: no enzyme assigned
   note: natural substrates, generic, polymer, protein
   ids: MetaCyc RXN-20206
5. 4-Nitrobenzoate + CoA + ATP = 4-Nitrobenzoyl-CoA + AMP + diphosphate
   enzyme: medium-chain acyl-CoA ligase (EC 6.2.1.2) [Homo sapiens ACSM2A, ACSM2B, ACSF2, ACSL3, ACSL6, ACSM1, ACSM3, ACSM4, ACSM5, ACSM6; Mus musculus Acsf2, Acsl3, Acsl6, Acsm1, Acsm2, Acsm3, Acsm4, Acsm5; Arabidopsis thaliana AAE11, AAE7]; 4-chlorobenzoate-CoA ligase (EC 6.2.1.33);  (EC 6.2.1.M32)
   note: natural substrates
   ids: MetaCyc RXN-20207; BRENDA BS324
6. (8E,10E)-2,4,8,10-tetramethyl-11-(4-nitrophenyl)-3,5-dioxoundeca-8,10-dienoyl-[aureothin polyketide synthase] = demethylluteothin + holo-[aureothin polyketide synthase]
   enzyme: no enzyme assigned
   note: natural substrates, generic, polymer, protein
   ids: MetaCyc RXN-20208
Gene names in square brackets are Swiss-Prot proteins with that EC number.